Dand5: innate immunity interactions
Curated in InnateDB. Organism: Mus musculus.

- Complex of 291 interactors (physical association; G3bp1 rna, Mug1 rna, Sepsecs rna, Kif24 rna, Rtn3 rna, Tmem210 rna, Bpifb5 rna, Bcas1 rna, Mamld1 rna, 4933411K16Rik rna, Mfge8 rna, Tead3 rna, Cope rna, P4htm rna, Dnttip1 rna, Rab11fip2 rna, Dnajc10 rna, Src rna, Fbxo28 rna, Fstl4 rna, Mrpl15 rna, Zc3h10 rna, Mob3b rna, Mt4 rna, Bdkrb1 rna, Hmox1 rna, 6030452D12Rik rna, Ubr3 rna, Ikbke rna, Ctnna1 rna, Dcaf7 rna, Kndc1 rna, Camk1g rna, Dcaf5 rna, Hira rna, Ranbp2 rna, Kpnb1 rna, Mink1 rna, BC025446 rna, 1700019G17Rik rna, Ddx17 rna, Taar9 rna, Pgf rna, Mapk8ip2 rna, Rps2 rna, Slc25a4 rna, Chid1 rna, Slc25a1 rna, Pycrl rna, Tmprss3 rna, Gm6460 rna, Draxin rna, Tnxb rna, Fus rna, Rangap1 rna, Stk17b rna, Gtpbp6 rna, Fgfr4 rna, Miox rna, 2310061C15Rik rna, Tnrc6c rna, Nlrc5 rna, Epn1 rna, Dlst rna, Neu1 rna, Asb13 rna, Rere rna, Luc7l2 rna, Srsf1 rna, Ccnc rna, Ebf4 rna, Chd4 rna, Mknk2 rna, Hadh rna, Scarf2 rna, 2310036O22Rik rna, Acsf2 rna, Cxcr4 rna, Ddi2 rna, Mtch2 rna, Zfp692 rna, Ifngr2 rna, March6 rna, Rundc3a rna, Snhg3 rna, Kpna2 rna, Sox15 rna, BC005537 rna, Hdac10 rna, Pcsk7 rna, Npm3 rna, Pfkl rna, Gabarap rna, Serpina10 rna, Ddx51 rna, Sdk2 rna, Csnk1g2 rna, Pi4ka rna, Rnf115 rna, Sumo3 rna, Gnpat rna, Masp2 rna, Tbrg4 rna, Vamp2 rna, Sdf2l1 rna, Alg9 rna, Cth rna, Parvg rna, Tssk5 rna, Sh3rf1 rna, Zranb2 rna, Sec24c rna, Recql5 rna, Psmd6 rna, Parl rna, Rsl24d1 rna, Rnf5 rna, Mdn1 rna, Rab4b rna, Rexo1 rna, Thumpd3 rna, Atp13a2 rna, Pou2af1 rna, Timm23 rna, Chd3 rna, Tmbim6 rna, Ifrd2 rna, Srsf5 rna, Gnas rna, Smg5 rna, Hnrnpab rna, Mal rna, Pex19 rna, Srpr rna, Rnf4 rna, Olfr1163 rna, Traf2 rna, Bap1 rna, Aspa rna, Shisa5 rna, Acaca rna, Ddx50 rna, Olfr684 rna, Rbx1 rna, Coq6 rna, Dtnb rna, Eif4g1 rna, Morc2a rna, Opn5 rna, Anapc2 rna, Lrrc33 rna, Rabggtb rna, Pdia6 rna, Tcf3 rna, Glt8d1 rna, Wdr61 rna, Inhbb rna, Adnp2 rna, Ilf3 rna, Ubp1 rna, Ranbp3 rna, R3hdm1 rna, Mcm7 rna, Xrn2 rna, Hiat1 rna, Mcm4 rna, Pa2g4 rna, P2rx4 rna, Dand5 rna, Slc29a1 rna, Elovl1 rna, Ccna2 rna, Rbm38 rna, Dtymk rna, Appbp2 rna, ORF61 rna, Mef2d rna, Mkrn1 rna, Tkt rna, Ddx49 rna, Dgkz rna, Amy1 rna, Nat10 rna, Ankzf1 rna, Cabin1 rna, Ptp4a2 rna, Lactb2 rna, Pml rna, Imp3 rna, Polr2d rna, Bst2 rna, Emd rna, 2010204K13Rik rna, D4Wsu53e rna, Lrrc71 rna, Rcl1 rna, Arhgap23 rna, Ahcy rna, Bhlhe40 rna, Cyb5r1 rna, Bag3 rna, Ivns1abp rna, Lphn1 rna, Ak2 rna, Spcs3 rna, Tug1 rna, Nedd8 rna, B4galt1 rna, Pitpnm2 rna, 2410001C21Rik rna, Actc1 rna, Rasal1 rna, Rnf123 rna, TDPOZ1 rna, 1300001I01Rik rna, Xrcc6bp1 rna, Rer1 rna, Cyb5b rna, Pcnp rna, Stmn1 rna, Nup62 rna, Gna11 rna, Ncapd2 rna, Dpp7 rna, Vipas39 rna, Arfgap1 rna, Cd72 rna, Mll2 rna, Klhdc2 rna, Mll3 rna, Rmnd1 rna, 2810008D09Rik rna, Wdr77 rna, Slc35c2 rna, Tlk2 rna, Pdcd6 rna, Irf3 rna, Rgl2 rna, Rrnad1 rna, Clk1 rna, BC005624 rna, Zcchc17 rna, Fermt3 rna, Dync1li1 rna, Ing4 rna, Ace rna, Mettl22 rna, Tef rna, Dnaja3 rna, Pafah1b3 rna, Pdcd11 rna, Atp2a1 rna, Sall1 rna, Ctsa rna, Atg4d rna, Rbm6 rna, Slc25a12 rna, Psmb7 rna, Dctn2 rna, Ino80 rna, Chtop rna, Fbxl3 rna, Bmi1 rna, Csnk1d rna, Arl1 rna, Clcn4-2 rna, Tuba3a rna, Oxct1 rna, Trim25 rna, Tbc1d23 rna, Pnp rna, Mbtd1 rna, Trim11 rna, Akt3 rna, Kif1c rna, Prpsap1 rna, Smap2 rna, Larp1 rna, Olfr456 rna, Supt4h1 rna, Spata2 rna, Uhrf1bp1l rna, Sae1 rna). rna immunoprecipitation, B cell, spleen, PMID 23553835